iCstr1116FB23 (BioModels MODEL2304270004): Aflatoxin biosynthesis
Organism: Corynebacterium striatum
1 reaction and 2 genes.

1. Acetyl-CoA carboxylase (ACCOAC), EC 6.4.1.2
   Acetyl-CoA + ATP + Bicarbonate -> ADP + H+ + Malonyl CoA + Phosphate  (default)
   Genes: I6I73_04550 or I6I73_04805
   Rhea 11308, 11309; KEGG R00742; MetaNetX MNXR95219

Genes: I6I73_04550, I6I73_04805